MNXR185004: reaction in the MetaNetX namespace

Reaction: FERRICYTOCHROME-B5 (MNXM726595) + Cytochromes-D-Reduced (MNXM726788) = Cytochromes-B-Reduced (MNXM726612) + Cytochromes-D-Oxidized (MNXM744246)
Not balanced or not checked.

The same reaction in each source database:
- ModelSEED rxn43169: Cytochromes-B-Reduced + Cytochromes-D-Oxidized = Cytochromes-D-Reduced + FERRICYTOCHROME-B5
